Organism: Theileria annulata Ankara
Source: Library of Apicomplexan Metabolic Pathways (LAMP)

Enzymes:
- Heme oxygenase; EC Number: 1.4.99.3; Gene id: TA06150
- Cytochrome c heme lyase; EC Number: 4.4.1.17; Gene id: TA06210
- Cytochrome c heme lyase; EC Number: 4.4.1.17; Gene id: TA15105
- Cytochrome c; EC Number: none; Gene id: TA12950
- Guanylyl cyclase beta; EC Number: 4.6.1.2; Gene id: TA15475
- Cytochrome c1; EC Number: none; Gene id: TA08150
- Cytochrome c2 precursor; EC Number: none; Gene id: TA10380

Pathway name: Heme salvage and degradation

Porphyrins are organic aromatic compounds composed of four pyrrole rings interconnected to each other and to the Fe2+ ion. Porphyrins are essential cofactors of many proteins including cytochrome proteins and haemoglobin and myoglobin in humans. The first step in the production of porphyrin in animals is the mitochondrial formation of delta-aminolevulinate from glycine and succinyl-CoA. In humans, this aminolevulinate is then transported to cytosol where the 4-step conversion into Coproporphyrinogen III occurs. The remaining processing of this intermediate to protoporphyrin IX and then to heme takes place in mitochondrion.
The cytochrome proteins in Plasmodium falciparum and Toxoplasma gondii require de novo synthesis of porphyrin. Although P. falciparum obtains heme from host haemoglobin digestion, it cannot utilise them for biosynthesis of its own porphyrin-containing proteins [1] and converts them to hemozoin [2]. The orthologs of the enzymes of de novo heme biosynthesis in P. falciparum and T. gondii are absent in Theileria and Babesia genomes. The only enzyme present in the gene models of Babesia bovis is aminolevulinate dehydratase, the enzyme catalysing the second step of the pathway. This enzyme is absent in Theileria genomes. B. bovis digest haemoglobin and can crystallise heme to the disposal product, hemozoin as in P. falciparum [3]. In addition, heme oxygenase enzyme present in P. falciparum and absent in T. gondii is also present in Piroplasma genomes suggesting the presence of alternative route of heme disposal.
Examples of other heme containing proteins in Theileria annulata genome
